Relations of Homo sapiens SNORD114-16 in Comparative Toxicogenomics Database, through Pathway Commons

SNORD114-16 is affected by benzo[a]pyrene [PMID 27901495]; methylisothiazolinone [PMID 31629900].